Organism: Homo sapiens

Ligands in cell-cell communication lists:
- GDF5 (Growth/differentiation factor 5): listed by CellChatDB (via LIANA), CellPhoneDB (via LIANA), Cellinker (via LIANA), ICELLNET (via LIANA), LIANA consensus, OmniPath ligrecextra; stimulation; PMID 26893264, 22710174, 27481709
- BMP2 (Bone morphogenetic protein 2): listed by CellChatDB (via LIANA), CellPhoneDB (via LIANA), ICELLNET (via LIANA), LIANA consensus, OmniPath ligrecextra; stimulation; PMID 18436533, 26893264
- BMP4 (Bone morphogenetic protein 4): listed by CellChatDB (via LIANA), CellPhoneDB (via LIANA), ICELLNET (via LIANA), LIANA consensus, OmniPath ligrecextra; stimulation; PMID 18436533, 26893264
- BMP5 (Bone morphogenetic protein 5): listed by CellChatDB (via LIANA), CellPhoneDB (via LIANA), ICELLNET (via LIANA), LIANA consensus, OmniPath ligrecextra; stimulation; PMID 26893264, 27481709
- BMP6 (Bone morphogenetic protein 6): listed by CellChatDB (via LIANA), CellPhoneDB (via LIANA), ICELLNET (via LIANA), LIANA consensus, OmniPath ligrecextra; stimulation; PMID 26893264, 27481709
- BMP7 (Bone morphogenetic protein 7): listed by CellChatDB (via LIANA), CellPhoneDB (via LIANA), ICELLNET (via LIANA), LIANA consensus, OmniPath ligrecextra; stimulation; PMID 26893264, 27481709
- BMP8A (Bone morphogenetic protein 8A): listed by CellChatDB (via LIANA), CellPhoneDB (via LIANA), ICELLNET (via LIANA), LIANA consensus, OmniPath ligrecextra; stimulation; PMID 26893264, 27481709
- GDF6 (Growth/differentiation factor 6): listed by CellChatDB (via LIANA), CellPhoneDB (via LIANA), ICELLNET (via LIANA), LIANA consensus, OmniPath ligrecextra; stimulation; PMID 26893264, 27481709
- GDF7 (Growth/differentiation factor 7): listed by CellChatDB (via LIANA), CellPhoneDB (via LIANA), ICELLNET (via LIANA), LIANA consensus, OmniPath ligrecextra; stimulation; PMID 26893264, 27481709
- BMP8B (Bone morphogenetic protein 8B): listed by CellChatDB (via LIANA), ICELLNET (via LIANA), LIANA consensus
- BAMBI (BMP and activin membrane-bound inhibitor homolog): listed by OmniPath ligrecextra; inhibition

Receptor: ACVR2A+BMPR1A